MNXR187917: reaction in the MetaNetX namespace

Reaction: S-NEDD8-yl-NEDD8-E1-L-cysteine = S-NEDD8-yl-NEDD8-E2-L-cysteine
Mass and charge balanced.
Compounds:
- S-NEDD8-yl-NEDD8-E1-L-cysteine (MNXM1091430; seedM:cpd36740), C5H9N2O2S*3, charge 2, SMILES [*][NH2+]CC(=O)SC[C@H]([NH2+][*])C([*])=O
- S-NEDD8-yl-NEDD8-E2-L-cysteine (MNXM1091474; seedM:cpd37171), C5H9N2O2S*3, charge 2, SMILES [*][NH2+]CC(=O)SC[C@H]([NH2+][*])C([*])=O
EC numbers: 2.3.2.t

The same reaction in each source database:
- ModelSEED rxn48299: S-NEDD8-yl-NEDD8-E1-L-cysteine = S-NEDD8-yl-NEDD8-E2-L-cysteine
